MNXR174500: aculeacin-A deacylase

Reaction: hexadecanoate + a cyclo-hexapeptide = aculeacin A + H2O
Not balanced or not checked.
Compounds:
- hexadecanoate (MNXM108; chebi:7896), C16H31O2, charge -1, SMILES CCCCCCCCCCCCCCCC(=O)[O-]
- a cyclo-hexapeptide (MNXM16968; metacycM:Cyclo-Hexa-Peptides)
- aculeacin A (MNXM729795; chebi:2450), C51H82N8O17, charge 0, SMILES CCCCCCCCCCCCCCCC(=O)N[C@H]1C[C@@H](O)[C@@H](O)NC(=O)[C@@H]2[C@@H](O)[C@@H](C)CN2C(=O)[C@H]([C@H](O)CC(N)=O)NC(=O)[C@H]([C@H](O)[C@@H](O)C2=CC=C(O)C=C2)NC(=O)[C@@H]2C[C@@H](O)CN2C(=O)[C@H]([C@@H](C)O)NC1=O
- H2O (WATER; mnx:WATER), H2O, charge 0, SMILES [H]O[H]
EC numbers: 3.5.1.70 (aculeacin-A deacylase)

The same reaction in each source database:
- ModelSEED rxn18166 (aculeacin-A deacylase; 3.5.1.70-RXN.c; aculeacin A acylase; aculeacin-A amidohydrolase): H2O + Aculeacin A = Palmitate + Cyclo-Hexa-Peptides
